SNRPA (small nuclear ribonucleoprotein polypeptide A)
Signalling relations curated in SPIKE. Organism: Homo sapiens.

Member of: U1 snRNP (complex)
Interacts with: PAPOLA (IP) [PMID 16189514]; ATIC (Y2H) [PMID 17145710, 17353931]; WBP4 [PMID 16055720]; VCL (IP) [PMID 16189514]; CD2BP2 [PMID 15105431]; PTBP1 (IP) [PMID 16189514, 16713569]; SF3A2 [PMID 17332742]; SFPQ (Y2H) [PMID 17145710]; SMN2 [PMID 9323129]; SMAD5 (IP) [PMID 15231748, 16189514]; RNPS1 (Y2H) [PMID 17145710, 17353931]; GIGYF2 [PMID 16120600]; SNRPA (Y2H) [PMID 16189514]; SNRPA (Y2H) [PMID 16189514]